mmu-miR-30c-1-3p
Mus musculus, miRTarBase

Content: experimentally tested microRNA to target interactions; genes are those of the organism named

Repressed targets with strong evidence (1):
- Tnrc6a (trinucleotide repeat containing 6a): Luciferase reporter assay; PMID 25689854
